geranyl-diphosphate phosphohydrolase
KEGG reaction R11551

Equation
Geranyl diphosphate + H2O <=> Geranyl phosphate + Orthophosphate

Compounds
* H2O (C00001, H2O)
* Orthophosphate (C00009, H3PO4)
* Geranyl diphosphate (C00341, C10H20O7P2)
* Geranyl phosphate (C21203, C10H19O4P)

Substrate-product pairs
* Geranyl diphosphate / Geranyl phosphate (RC00002)

Pathways
* Monoterpenoid biosynthesis (map00902)
* Biosynthesis of secondary metabolites (map01110)

Enzymes
* geranyl diphosphate phosphohydrolase (EC 3.6.1.68)

Orthologs
* geranyl diphosphate phosphohydrolase (NUDX1, K20986)

Cross-references
* RHEA: 47947
